Organism: Clostridium beijerincki NCIMB 8052
Source: RegPrecise 3
Regulator type: RNA regulatory element
Size: 3 genes in 2 operons
Method: comparative genomics reconstruction; positions are relative to the first gene's start codon

Regulated operons:
- ilvB-ilvH1. Element: TAAAAACTGTGAAGA... at -402 (score 106.8). Genes: ilvB (Cbei_2646): Acetolactate synthase large subunit (EC 2.2.1.6); ilvH1 (Cbei_2647): Acetolactate synthase small subunit (EC 2.2.1.6).
- valS. Element: CTAAATCATAGATTT... at -495 (score 80.3). Genes: valS (Cbei_1782): Valyl-tRNA synthetase (EC 6.1.1.9).

Regulon: T-box(Val) regulon
Biological process: Amino acid metabolism
Effector: Val-tRNA
Regulator family: RF00230
Regulog: T-box(Val) - Clostridiaceae
